Defective DHDDS causes RP59

Organism: Homo sapiens
Source: Reactome R-HSA-4755609

Parent pathway: Diseases associated with glycosylation precursor biosynthesis

The ER membrane-associated enzyme dehydrodolichyl diphosphate synthase (DHDDS) (Endo et al. 2003) normally mediates the sequential head-to-tail cis addition of multiple isopentyl pyrophosphate (IPP) molecules to farnesyl pyrophosphate (E,E-FPP) to produce polyprenol pyrophosphate (pPPP) (Shridas et al. 2003). Dolichol in humans contain homologues ranging from 17-23 isoprene units, the most common homologues contain 19 or 20 isoprene units (Freeman et al. 1980). Dolichol is an important substrate in the N-glycosylation of proteins, including rhodopsin.
Defects in DHDDS cause retinitis pigmentosa 59 (RP59; MIM:613861), a pigment retinopathy, characterised by retinal pigment deposits (visible on fundus examination) and primary loss of rod photoreceptors followed by secondary loss of cone photoreceptors. Sufferers typically have night vision blindness and loss of mid to peripheral vision. As the condition progresses, they lose far peripheral vision and eventually central vision (Zuchner et al. 2011).
References, PMID: 14652022, 21295283, 12591616, 7374371

Steps:

1. Defective DHDDS does not elongate E,E-FPP
The ER membrane-associated enzyme dehydrodolichyl diphosphate synthase (DHDDS) (Endo et al. 2003) normally mediates the sequential head-to-tail cis addition of multiple isopentyl pyrophosphate (IPP) molecules to farnesyl pyrophosphate (E,E-FPP) to produce polyprenol pyrophosphate (pPPP) (Shridas et al. 2003). Dolichol in humans contain homologues ranging from 17-23 isoprene units, the most common homologues contain 19 or 20 isoprene units (Freeman et al. 1980). Dolichol is an important substrate in the N-glycosylation of proteins, including rhodopsin.
Defects in DHDDS cause retinitis pigmentosa 59 (RP59; MIM:613861), a pigment retinopathy, characterised by retinal pigment deposits (visible on fundus examination) and primary loss of rod photoreceptors followed by secondary loss of cone photoreceptors. Sufferers typically have night vision blindness and loss of mid to peripheral vision. As the condition progresses, they lose far peripheral vision and eventually central vision (Zuchner et al. 2011). The founder missense mutation K42E in Ashkenazi Jewish ethnicity can cause RP59. The Lys42 residue is highly conserved across different species and is positioned close to the catalytic centre of DHDDS and to its substrate binding site for E,E-FPP (Zuchner et al. 2011, Zelinger et al. 2011).
Failed reaction: it does not take place, and no products form. Normal inputs: E,E-FPP + 20 IPPP
Compartment: cytosol
Defective catalyst: DHDDS K42E:NUS1 [endoplasmic reticulum membrane], lacking its normal transferase activity, transferring alkyl or aryl (other than methyl) groups (EC 2.5, 2.5.1)
Where:
  E,E-FPP = 2-trans,6-trans-farnesyl diphosphate(3-)
  IPPP = isopentenyl diphosphate(3-)
  DHDDS K42E:NUS1 = complex of DHDDS K42E, NUS1
References, PMID: 14652022, 21295283, 12591616, 21295282, 7374371

Participating genes (2): DHDDS, NUS1